PSME1: innate immunity interactions
Curated in InnateDB. Organism: Homo sapiens.

- PSME1 interacts with IL7R (physical association). anti bait coimmunoprecipitation, CD4-positive helper T cell, PMID 20167604